Pathway figure: The central role of group 2 innate lymphoid cells (ILC2s) in type 2 immunity
Paper: Group 2 innate lymphoid cells in lung inflammation. Bobby W S Li, et al. Immunology. 2013 Nov;140(3):281-287. PMC3800433, F1
Text mining of the figure suggests these Homo sapiens genes: EGFR, AHR, IL25, IL33, TSLP

Caption: The central role of group 2 innate lymphoid cells (ILC2s) in type 2 immunity. Allergens or viral infection trigger the epithelium to express the stress signals thymic stromal lymphopoietin TSLP, interleukin-25 (IL-25) and IL-33. In response to these cytokines, ILC2s undergo proliferation and produce large amounts of IL-4, IL-5 and IL-13. Additionally, dendritic cells (DCs) are also stimulated towards a T helper type 2 (Th2) -inducing phenotype. IL-4 and IL-13 cooperate to activate B cells that produce antigen-specific IgE, which binds to the high affinity FcεRI on mast cells. Upon secondary antigen exposure, primed mast cells degranulate and release histamine, leukotrienes and prostaglandins that are responsible for airway hyper-responsiveness. Furthermore, IL-5 is a chemoattractant for eosinophils, which are well-equipped to cause inflammation. When Th2 cells come into play, ILC2s are stimulated further by the IL-2 they produce, resulting in a positive feedback loop. The ILC2s may also produce amphiregulin and can therefore play a role in restoring epithelial integrity after viral infection. An alternative pathway to activating ILC2s is possible via leukotriene D4 and a recent study has shown an inhibitory effect of lipoxin XA4 on ILC2s (see text for further information).
